EC 2.1.2.1: glycine hydroxymethyltransferase (part 1 of 2)

Other names: serine aldolase; serine hydroxymethylase; serine hydroxymethyltransferase; threonine aldolase
Class: Transferases (EC 2.-.-.-) > Transferring one-carbon groups (EC 2.1.-.-) > Hydroxymethyl-, formyl- and related transferases (EC 2.1.2.-)
Reaction catalysed:
- (6R)-5,10-methylene-5,6,7,8-tetrahydrofolate + glycine + H2O = (6S)-5,6,7,8-tetrahydrofolate + L-serine
Rhea reactions: (6R)-5,10-methylene-5,6,7,8-tetrahydrofolate + glycine + H2O = (6S)-5,6,7,8-tetrahydrofolate + L-serine (RHEA:15481); L-threonine = acetaldehyde + glycine (RHEA:19625); (3S)-3-hydroxy-N(6),N(6),N(6)-trimethyl-L-lysine = 4-(trimethylamino)butanal + glycine (RHEA:79695)
Comments:
- Also catalyzes the reaction of glycine with acetaldehyde to form L-threonine, and with 4-trimethylammoniobutanal to form 3-hydroxy-N(6),N(6),N(6)-trimethyl-L-lysine.
Cofactors recorded on its proteins: pyridoxal 5'-phosphate (798)
Pathways recorded on its proteins:
- One-carbon metabolism; tetrahydrofolate interconversion (798)
- Amino-acid biosynthesis; glycine biosynthesis; glycine from L-serine (751)
- Amino-acid degradation (6)

Swiss-Prot proteins (798 in 742 organisms):
- Acaryochloris marina (strain MBIC 11017): glyA (B0CEI9)
- Acetivibrio thermocellus (strain ATCC 27405 / DSM 1237 / JCM 9322 / NBRC 103400 / NCIMB 10682 / NRRL B-4536 / VPI 7372) (Clostridium thermocellum): glyA (A3DEB1)
- Acholeplasma laidlawii (strain PG-8A): glyA (A9NEA9)
- Acidiphilium cryptum (strain JF-5): glyA (A5G0E0)
- Acidithiobacillus ferrooxidans (strain ATCC 23270 / DSM 14882 / CIP 104768 / NCIMB 8455) (Ferrobacillus ferrooxidans (strain ATCC 23270)): glyA (B7J439)
- Acidithiobacillus ferrooxidans (strain ATCC 53993 / BNL-5-31) (Leptospirillum ferrooxidans (ATCC 53993)): glyA (B5ELV3)
- Acidobacterium capsulatum (strain ATCC 51196 / DSM 11244 / BCRC 80197 / JCM 7670 / NBRC 15755 / NCIMB 13165 / 161): glyA (C1F3Q7)
- Acidothermus cellulolyticus (strain ATCC 43068 / DSM 8971 / 11B): glyA (A0LV49)
- Acidovorax ebreus (strain TPSY) (Diaphorobacter sp. (strain TPSY)): glyA (B9MAC8)
- Acidovorax sp. (strain JS42): glyA (A1W6H6)
- Acinetobacter baumannii (strain AB0057): glyA (B7I2R7)
- Acinetobacter baumannii (strain AB307-0294): glyA (B7GZR6)
- Acinetobacter baumannii (strain ACICU): glyA (B2HUY9)
- Acinetobacter baumannii (strain ATCC 17978 / DSM 105126 / CIP 53.77 / LMG 1025 / NCDC KC755 / 5377): glyA (A3M736)
- Acinetobacter baumannii (strain AYE): glyA (B0VBB3)
- Acinetobacter baumannii (strain SDF): glyA (B0VLF5)
- Acinetobacter baylyi (strain ATCC 33305 / BD413 / ADP1): glyA (Q6FA66)
- Acinetobacter radioresistens: glyA (O85718)
- Actinobacillus pleuropneumoniae serotype 3 (strain JL03): glyA (B0BSL4)
- Actinobacillus pleuropneumoniae serotype 5b (strain L20): glyA (A3MYT3)
- Actinobacillus pleuropneumoniae serotype 7 (strain AP76): glyA (B3H053)
- Actinobacillus succinogenes (strain ATCC 55618 / DSM 22257 / CCUG 43843 / 130Z): glyA (A6VP23)
- Aeromonas hydrophila subsp. hydrophila (strain ATCC 7966 / DSM 30187 / BCRC 13018 / CCUG 14551 / JCM 1027 / KCTC 2358 / NCIMB 9240 / NCTC 8049): glyA (A0KNH4)
- Aeromonas salmonicida (strain A449): glyA (A4SJN4)
- Afipia carboxidovorans (strain ATCC 49405 / DSM 1227 / KCTC 32145 / OM5) (Oligotropha carboxidovorans): glyA (B6JGH9)
- Agathobacter rectalis (strain ATCC 33656 / DSM 3377 / JCM 17463 / KCTC 5835 / VPI 0990) (Eubacterium rectale): glyA (C4ZH69)
- Aggregatibacter actinomycetemcomitans (Actinobacillus actinomycetemcomitans) (Haemophilus actinomycetemcomitans): glyA (P34894)
- Agrobacterium fabrum (strain C58 / ATCC 33970) (Agrobacterium tumefaciens (strain C58)): glyA1 (Q8UG75), glyA2 (Q8U7Y5)
- Albidiferax ferrireducens (strain ATCC BAA-621 / DSM 15236 / T118) (Rhodoferax ferrireducens): glyA (Q21V29)
- Alcanivorax borkumensis (strain ATCC 700651 / DSM 11573 / NCIMB 13689 / SK2): glyA (Q0VMH4)
- Aliivibrio fischeri (strain ATCC 700601 / ES114) (Vibrio fischeri): glyA (Q5E706)
- Aliivibrio fischeri (strain MJ11) (Vibrio fischeri): glyA (B5FBF0)
- Aliivibrio salmonicida (strain LFI1238) (Vibrio salmonicida (strain LFI1238)): glyA (B6EHX0)
- Alkalilimnicola ehrlichii (strain ATCC BAA-1101 / DSM 17681 / MLHE-1): glyA (Q0ABQ9)
- Alkaliphilus metalliredigens (strain QYMF): glyA (A6TQQ1)
- Alkaliphilus oremlandii (strain OhILAs) (Clostridium oremlandii (strain OhILAs)): glyA (A8MGL7)
- Alteromonas mediterranea (strain DSM 17117 / CIP 110805 / LMG 28347 / Deep ecotype): glyA1 (B4RV95)
- Amoebophilus asiaticus (strain 5a2): glyA (B3ER62)
- Anaeromyxobacter dehalogenans (strain 2CP-C): glyA (Q2ILI1)
- Anaeromyxobacter dehalogenans (strain ATCC BAA-258 / DSM 21875 / 2CP-1): glyA (B8JEW9)
- Anaeromyxobacter sp. (strain Fw109-5): glyA (A7HDY8)
- Anaeromyxobacter sp. (strain K): glyA (B4UIM7)
- Anaplasma marginale (strain Florida): glyA (B9KHP8)
- Anaplasma marginale (strain St. Maries): glyA (Q5PBM8)
- Anaplasma phagocytophilum (strain HZ): glyA (Q2GLH3)
- Anoxybacillus flavithermus (strain DSM 21510 / WK1): glyA (B7GMG4)
- Aquifex aeolicus (strain VF5): glyA (O66776)
- Arabidopsis thaliana (Mouse-ear cress): SHM4 (O23254), SHM5 (Q9SVM4), SHM6 (Q9LM59), SHM7 (Q84WV0), SHM1 (Q9SZJ5), SHM2 (Q94C74), SHM3 (Q94JQ3)
- Aromatoleum aromaticum (strain DSM 19018 / LMG 30748 / EbN1) (Azoarcus sp. (strain EbN1)): glyA (Q5P7P1)
- Aspergillus fumigatus (strain ATCC MYA-4609 / CBS 101355 / FGSC A1100 / Af293) (Neosartorya fumigata): shmB (Q4WXF4)
- Aster yellows witches'-broom phytoplasma (strain AYWB): glyA (Q2NIT8)
- Azoarcus olearius: glyA (A1K9B2)
- Azobacteroides pseudotrichonymphae genomovar. CFP2: glyA (B6YS43)
- Azotobacter vinelandii (strain DJ / ATCC BAA-1303): glyA (C1DEQ3)
- Bacillus anthracis: glyA (Q81JY4)
- Bacillus anthracis (strain A0248): glyA (C3P1G5)
- Bacillus anthracis (strain CDC 684 / NRRL 3495): glyA (C3LFJ0)
- Bacillus cereus (strain 03BB102): glyA (C1F0N9)
- Bacillus cereus (strain AH187): glyA (B7HY76)
- Bacillus cereus (strain AH820): glyA (B7JGP1)
- Bacillus cereus (strain ATCC 10987 / NRS 248): glyA (Q72XD7)
- Bacillus cereus (strain ATCC 14579 / DSM 31 / CCUG 7414 / JCM 2152 / NBRC 15305 / NCIMB 9373 / NCTC 2599 / NRRL B-3711): glyA (Q814V2)
- Bacillus cereus (strain B4264): glyA (B7HFL3)
- Bacillus cereus (strain G9842): glyA (B7IQW9)
- Bacillus cereus (strain Q1): glyA (B9IRU8)
- Bacillus cereus (strain ZK / E33L): glyA (Q630T3)
- Bacillus cytotoxicus (strain DSM 22905 / CIP 110041 / 391-98 / NVH 391-98): glyA (A7GV66)
- Bacillus licheniformis (strain ATCC 14580 / DSM 13 / JCM 2505 / CCUG 7422 / NBRC 12200 / NCIMB 9375 / NCTC 10341 / NRRL NRS-1264 / Gibson 46): glyA (Q65DW5)
- Bacillus mycoides (strain KBAB4) (Bacillus weihenstephanensis): glyA (A9VSB4)
- Bacillus pumilus (strain SAFR-032): glyA (A8FIC1)
- Bacillus subtilis (strain 168): glyA (P39148)
- Bacillus thuringiensis (strain Al Hakam): glyA (A0RLA3)
- Bacillus thuringiensis subsp. konkukian (strain 97-27): glyA (Q6HAW9)
- Bacillus velezensis (strain DSM 23117 / BGSC 10A6 / LMG 26770 / FZB42) (Bacillus amyloliquefaciens subsp. plantarum): glyA (A7Z9Q9)
- Bacteroides fragilis (strain ATCC 25285 / DSM 2151 / CCUG 4856 / JCM 11019 / LMG 10263 / NCTC 9343 / Onslow / VPI 2553 / EN-2): glyA (Q5LD58)
- Bacteroides fragilis (strain YCH46): glyA (Q64U78)
- Bacteroides thetaiotaomicron (strain ATCC 29148 / DSM 2079 / JCM 5827 / CCUG 10774 / NCTC 10582 / VPI-5482 / E50): glyA (Q8A9S7)
- Bartonella bacilliformis (strain ATCC 35685 / KC583 / Herrer 020/F12,63): glyA (A1USI0)
- Bartonella henselae (strain ATCC 49882 / DSM 28221 / CCUG 30454 / Houston 1) (Rochalimaea henselae): glyA (Q6G3L3)
- Bartonella quintana (strain Toulouse) (Rochalimaea quintana): glyA (Q6G009)
- Bartonella tribocorum (strain DSM 28219 / CCUG 45778 / CIP 105476 / IBS 506): glyA (A9IVC5)
- Baumannia cicadellinicola subsp. Homalodisca coagulata: glyA (Q1LU81)
- Bdellovibrio bacteriovorus (strain ATCC 15356 / DSM 50701 / NCIMB 9529 / HD100): glyA (Q6MLK1)
- Beijerinckia indica subsp. indica (strain ATCC 9039 / DSM 1715 / NCIMB 8712): glyA (B2IJJ3)
- Bifidobacterium adolescentis (strain ATCC 15703 / DSM 20083 / NCTC 11814 / E194a): glyA (A1A1V0)
- Bifidobacterium longum subsp. infantis (strain ATCC 15697 / DSM 20088 / JCM 1222 / NCTC 11817 / S12): glyA (B7GTL3)
- Blochmanniella floridana: glyA (Q7VRR4)
- Blochmanniella pennsylvanica (strain BPEN): glyA (Q492D5)
- Bombyx mori (Silk moth): 692975 (Q2F5L3)
- Bordetella avium (strain 197N): glyA (Q2KV15)
- Bordetella bronchiseptica (strain ATCC BAA-588 / NCTC 13252 / RB50) (Alcaligenes bronchisepticus): glyA1 (Q7WPH6), glyA2 (Q7WFD2)
- Bordetella parapertussis (strain 12822 / ATCC BAA-587 / NCTC 13253): glyA1 (Q7W1I6), glyA2 (Q7W400)
- Bordetella pertussis (strain Tohama I / ATCC BAA-589 / NCTC 13251): glyA (Q7VUW7)
- Bordetella petrii (strain ATCC BAA-461 / DSM 12804 / CCUG 43448 / CIP 107267 / Se-1111R): glyA (A9I292)
- Borrelia duttonii (strain Ly): glyA (B5RMF3)
- Borrelia garinii subsp. bavariensis (strain ATCC BAA-2496 / DSM 23469 / PBi) (Borreliella bavariensis): glyA (Q660S1)
- Borrelia hermsii (strain HS1 / DAH): glyA (B2S0U9)
- Borrelia recurrentis (strain A1): glyA (B5RPU9)
- Borrelia turicatae (strain 91E135): glyA (A1R032)
- Borreliella afzelii (strain PKo) (Borrelia afzelii): glyA (Q0SMQ5)
- Borreliella burgdorferi (strain ATCC 35210 / DSM 4680 / CIP 102532 / B31) (Borrelia burgdorferi): glyA (O51547)
- Borreliella burgdorferi (strain ZS7) (Borrelia burgdorferi): glyA (B7J2G3)
- Bos taurus (Bovine): SHMT1 (Q5E9P9), SHMT2 (Q3SZ20)
- Bradyrhizobium diazoefficiens (strain JCM 10833 / BCRC 13528 / IAM 13628 / NBRC 14792 / USDA 110): glyA (P24060)
- Bradyrhizobium sp. (strain BTAi1 / ATCC BAA-1182): glyA (A5EKI3)
- Bradyrhizobium sp. (strain ORS 278): glyA (A4YW97)
- Brucella abortus (strain 2308): glyA (Q2YN95)
- Brucella abortus (strain S19): glyA (B2S513)
- Brucella abortus biovar 1 (strain 9-941): glyA (Q57DY5)
- Brucella anthropi (strain ATCC 49188 / DSM 6882 / CCUG 24695 / JCM 21032 / LMG 3331 / NBRC 15819 / NCTC 12168 / Alc 37) (Ochrobactrum anthropi): glyA (A6X1Y9)
- Brucella canis (strain ATCC 23365 / NCTC 10854 / RM-666): glyA (A9MAE5)
- Brucella melitensis biotype 1 (strain ATCC 23456 / CCUG 17765 / NCTC 10094 / 16M): glyA (Q8YGG7)
- Brucella melitensis biotype 2 (strain ATCC 23457): glyA (C0RIA2)
- Brucella ovis (strain ATCC 25840 / 63/290 / NCTC 10512): glyA (A5VPU7)
- Brucella suis (strain ATCC 23445 / NCTC 10510): glyA (B0CL90)
- Brucella suis biovar 1 (strain 1330): glyA (Q8G1F1)
- Buchnera aphidicola subsp. Acyrthosiphon pisum (strain 5A): glyA (B8D981)
- Buchnera aphidicola subsp. Acyrthosiphon pisum (strain APS) (Acyrthosiphon pisum symbiotic bacterium): glyA (P57376)
- Buchnera aphidicola subsp. Baizongia pistaciae (strain Bp): glyA (P59432)
- Buchnera aphidicola subsp. Cinara cedri (strain Cc): glyA (Q057P9)
- Buchnera aphidicola subsp. Schizaphis graminum (strain Sg): glyA (Q8K9P2)
- Burkholderia lata (strain ATCC 17760 / DSM 23089 / LMG 22485 / NCIMB 9086 / R18194 / 383): glyA1 (Q39A26), glyA2 (Q391K1), glyA3 (Q39J72)
- Burkholderia mallei (strain ATCC 23344): glyA1 (Q62I16), glyA2 (Q62DI5)
- Burkholderia pseudomallei (strain 1710b): glyA1 (Q3JP81), glyA2 (Q3JGP5)
- Burkholderia pseudomallei (strain K96243): glyA1 (Q63RB4), glyA2 (Q63MV1)
- Burkholderia thailandensis (strain ATCC 700388 / DSM 13276 / CCUG 48851 / CIP 106301 / E264): glyA1 (Q2SYS4), glyA2 (Q2T437)
- Caenorhabditis briggsae: mel-32 (Q60V73)
- Caenorhabditis elegans: mel-32 (P50432)
- Caldanaerobacter subterraneus subsp. tengcongensis (strain DSM 15242 / JCM 11007 / NBRC 100824 / MB4) (Thermoanaerobacter tengcongensis): glyA (Q8R887)
- Caldicellulosiruptor bescii (strain ATCC BAA-1888 / DSM 6725 / KCTC 15123 / Z-1320) (Anaerocellum thermophilum): glyA (B9MR57)
- Caldicellulosiruptor saccharolyticus (strain ATCC 43494 / DSM 8903 / Tp8T 6331): glyA (A4XL61)
- Campylobacter concisus (strain 13826): glyA (A7ZFA4)
- Campylobacter curvus (strain 525.92): glyA (A7GX48)
- Campylobacter fetus subsp. fetus (strain 82-40): glyA (A0RQ16)
- Campylobacter hominis (strain ATCC BAA-381 / DSM 21671 / CCUG 45161 / LMG 19568 / NCTC 13146 / CH001A): glyA (A7I3S9)
- Campylobacter jejuni (strain RM1221): glyA (Q5HW65)
- Campylobacter jejuni subsp. doylei (strain ATCC BAA-1458 / RM4099 / 269.97): glyA (A7H4X6)
- Campylobacter jejuni subsp. jejuni serotype O:2 (strain ATCC 700819 / NCTC 11168): glyA (P24531)
- Campylobacter jejuni subsp. jejuni serotype O:23/36 (strain 81-176): glyA (A1VYC2)
- Campylobacter jejuni subsp. jejuni serotype O:6 (strain 81116 / NCTC 11828): glyA (A8FKI9)
- Candida albicans (Yeast): SHM1 (O13425)
- Candida albicans (strain SC5314 / ATCC MYA-2876) (Yeast): SHM2 (O13426)
- Candida glabrata (strain ATCC 2001 / BCRC 20586 / JCM 3761 / NBRC 0622 / NRRL Y-65 / CBS 138) (Yeast) (Nakaseomyces glabratus): SHM2 (Q6FUP6), SHM1 (Q6FQ44)
- Carboxydothermus hydrogenoformans (strain ATCC BAA-161 / DSM 6008 / Z-2901): glyA (Q3A934)
- Caulobacter sp. (strain K31): glyA (B0T1I5)
- Caulobacter vibrioides (strain ATCC 19089 / CIP 103742 / CB 15) (Caulobacter crescentus): glyA (Q9A8J6)
- Cellvibrio japonicus (strain Ueda107) (Pseudomonas fluorescens subsp. cellulosa): glyA (B3PBD6)
- Cereibacter sphaeroides (strain ATCC 17023 / DSM 158 / JCM 6121 / CCUG 31486 / LMG 2827 / NBRC 12203 / NCIMB 8253 / ATH 2.4.1.) (Rhodobacter sphaeroides): glyA (Q3IZN2)
- Chlamydia abortus (strain DSM 27085 / S26/3) (Chlamydophila abortus): glyA (Q5L6P4)
- Chlamydia caviae (strain ATCC VR-813 / DSM 19441 / 03DC25 / GPIC) (Chlamydophila caviae): glyA (Q824C8)
- Chlamydia felis (strain Fe/C-56) (Chlamydophila felis): glyA (Q253I4)
- Chlamydia muridarum (strain MoPn / Nigg): glyA (Q9PJW0)
- Chlamydia pneumoniae (Chlamydophila pneumoniae): glyA (Q9Z831)
- Chlamydia trachomatis serovar A (strain ATCC VR-571B / DSM 19440 / HAR-13): glyA (Q3KLR8)
- Chlamydia trachomatis serovar D (strain ATCC VR-885 / DSM 19411 / UW-3/Cx): glyA (O84439)
- Chlamydia trachomatis serovar L2 (strain ATCC VR-902B / DSM 19102 / 434/Bu): glyA (B0B804)
- Chlamydia trachomatis serovar L2b (strain UCH-1/proctitis): glyA (B0BC69)
- Chlorobaculum parvum (strain DSM 263 / NCIMB 8327) (Chlorobium vibrioforme subsp. thiosulfatophilum): glyA (B3QPR3)
- Chlorobaculum tepidum (strain ATCC 49652 / DSM 12025 / NBRC 103806 / TLS) (Chlorobium tepidum): glyA (Q8KC36)
- Chlorobium chlorochromatii (strain CaD3): glyA (Q3APN5)
- Chlorobium limicola (strain DSM 245 / NBRC 103803 / 6330): glyA (B3EFN5)
- Chlorobium luteolum (strain DSM 273 / BCRC 81028 / 2530) (Pelodictyon luteolum): glyA (Q3B2I7)
- Chlorobium phaeobacteroides (strain BS1): glyA (B3EMW0)
- Chlorobium phaeobacteroides (strain DSM 266 / SMG 266 / 2430): glyA (A1BE30)
- Chlorobium phaeovibrioides (strain DSM 265 / 1930) (Prosthecochloris vibrioformis (strain DSM 265)): glyA (A4SFY3)
- Chloroflexus aggregans (strain MD-66 / DSM 9485): glyA (B8G933)
- Chloroflexus aurantiacus (strain ATCC 29364 / DSM 637 / Y-400-fl): glyA (B9LKK8)
- Chloroflexus aurantiacus (strain ATCC 29366 / DSM 635 / J-10-fl): glyA (A9WI58)
- Chloroherpeton thalassium (strain ATCC 35110 / GB-78): glyA (B3QUG2)
- Christiangramia forsetii (strain DSM 17595 / CGMCC 1.15422 / KT0803) (Gramella forsetii): glyA (A0M3N2)
- Chromobacterium violaceum (strain ATCC 12472 / DSM 30191 / JCM 1249 / CCUG 213 / NBRC 12614 / NCIMB 9131 / NCTC 9757 / MK): glyA (Q7NYI8)
- Chromohalobacter israelensis (strain ATCC BAA-138 / DSM 3043 / CIP 106854 / NCIMB 13768 / 1H11) (Chromohalobacter salexigens): glyA (Q1QU94)
- Citrifermentans bemidjiense (strain ATCC BAA-1014 / DSM 16622 / JCM 12645 / Bem) (Geobacter bemidjiensis): glyA (B5E8U0)
- Citrobacter koseri (strain ATCC BAA-895 / CDC 4225-83 / SGSC4696): glyA (A8AD38)
- Clavibacter michiganensis subsp. michiganensis (strain NCPPB 382): glyA (A5CU18)
- Clavibacter sepedonicus (Clavibacter michiganensis subsp. sepedonicus): glyA (B0RDR3)
- Clostridioides difficile (strain 630) (Peptoclostridium difficile): glyA (Q183G0)
- Clostridium acetobutylicum (strain ATCC 824 / DSM 792 / JCM 1419 / IAM 19013 / LMG 5710 / NBRC 13948 / NRRL B-527 / VKM B-1787 / 2291 / W): glyA (Q97GV1)
- Clostridium beijerinckii (strain ATCC 51743 / NCIMB 8052) (Clostridium acetobutylicum): glyA (A6LUK9)
- Clostridium botulinum (strain 657 / Type Ba4): glyA (C3L181)
- Clostridium botulinum (strain ATCC 19397 / Type A): glyA (A7FWM6)
- Clostridium botulinum (strain Alaska E43 / Type E3): glyA (B2V398)
- Clostridium botulinum (strain Eklund 17B / Type B): glyA (B2TN52)
- Clostridium botulinum (strain Hall / ATCC 3502 / NCTC 13319 / Type A): glyA (A5I526)
- Clostridium botulinum (strain Kyoto / Type A2): glyA (C1FTF1)
- Clostridium botulinum (strain Langeland / NCTC 10281 / Type F): glyA (A7GGI2)
- Clostridium botulinum (strain Loch Maree / Type A3): glyA (B1KXQ5)
- Clostridium botulinum (strain Okra / Type B1): glyA (B1IJJ8)
- Clostridium kluyveri (strain ATCC 8527 / DSM 555 / NBRC 12016 / NCIMB 10680 / K1): glyA (A5N7P5)
- Clostridium kluyveri (strain NBRC 12016): glyA (B9E156)
- Clostridium novyi (strain NT): glyA (A0PZX4)
- Clostridium perfringens (strain 13 / Type A): glyA (Q8XJ32)
- Clostridium perfringens (strain ATCC 13124 / DSM 756 / JCM 1290 / NCIMB 6125 / NCTC 8237 / Type A): glyA (Q0TP32)
- Clostridium perfringens (strain SM101 / Type A): glyA (Q0SRQ2)
- Colwellia psychrerythraea (strain 34H / ATCC BAA-681) (Vibrio psychroerythus): glyA1 (Q488N6), glyA2 (Q481S6), glyA3 (Q47XG4), glyA4 (Q47WY2)
- Coprothermobacter proteolyticus (strain ATCC 35245 / DSM 5265 / OCM 4 / BT): glyA (B5Y8G6)
- Corynebacterium diphtheriae (strain ATCC 700971 / NCTC 13129 / Biotype gravis): glyA (Q6NI47)
- Corynebacterium efficiens (strain DSM 44549 / YS-314 / AJ 12310 / JCM 11189 / NBRC 100395): glyA (Q8FQR1)
- Corynebacterium glutamicum (strain ATCC 13032 / DSM 20300 / JCM 1318 / BCRC 11384 / CCUG 27702 / LMG 3730 / NBRC 12168 / NCIMB 10025 / NRRL B-2784 / 534): glyA (Q93PM7)
- Corynebacterium glutamicum (strain R): glyA (A4QCW6)
- Corynebacterium jeikeium (strain K411): glyA (Q4JU69)
- Corynebacterium sp. (strain P-1): glyA (P50434)
- Corynebacterium urealyticum (strain ATCC 43042 / DSM 7109): glyA (B1VFM5)
- Coxiella burnetii (strain CbuG_Q212) (Coxiella burnetii (strain Q212)): glyA (B6IZ80)
- Coxiella burnetii (strain CbuK_Q154) (Coxiella burnetii (strain Q154)): glyA (B6J8Q9)
- Coxiella burnetii (strain Dugway 5J108-111): glyA (A9KBN4)
- Coxiella burnetii (strain RSA 331 / Henzerling II): glyA (A9N8T8)
- Coxiella burnetii (strain RSA 493 / Nine Mile phase I): glyA (Q83BT3)
- Crocosphaera subtropica (strain ATCC 51142 / BH68) (Cyanothece sp. (strain ATCC 51142)): glyA (B1WPY4)
- Cronobacter sakazakii (strain ATCC BAA-894) (Enterobacter sakazakii): glyA (A7MGY5)
- Cupriavidus necator (strain ATCC 17699 / DSM 428 / KCTC 22496 / NCIMB 10442 / H16 / Stanier 337) (Ralstonia eutropha): glyA (Q0K7W0)
- Cupriavidus pinatubonensis (strain JMP 134 / LMG 1197) (Cupriavidus necator (strain JMP 134)): glyA1 (Q474L3), glyA2 (Q46RR4)
- Cupriavidus taiwanensis (strain DSM 17343 / BCRC 17206 / CCUG 44338 / CIP 107171 / LMG 19424 / R1) (Ralstonia taiwanensis (strain LMG 19424)): glyA (B3R5S0)
- Cutibacterium acnes (strain DSM 16379 / KPA171202) (Propionibacterium acnes): glyA (Q6AAU3)
- Cyanothece sp. (strain PCC 7425 / ATCC 29141): glyA (B8HR59)
- Cytophaga hutchinsonii (strain ATCC 33406 / DSM 1761 / CIP 103989 / NBRC 15051 / NCIMB 9469 / D465): glyA (Q11NZ7)
- Dechloromonas aromatica (strain RCB): glyA (Q47IH1)
- Dehalococcoides mccartyi (strain ATCC BAA-2100 / JCM 16839 / KCTC 5957 / BAV1): glyA (A5FS31)
- Dehalococcoides mccartyi (strain ATCC BAA-2266 / KCTC 15142 / 195) (Dehalococcoides ethenogenes (strain 195)): glyA (Q3Z9B9)
- Dehalococcoides mccartyi (strain CBDB1): glyA (Q3ZZG3)
- Deinococcus deserti (strain DSM 17065 / CIP 109153 / LMG 22923 / VCD115): glyA (C1CYT8)
- Deinococcus geothermalis (strain DSM 11300 / CIP 105573 / AG-3a): glyA (Q1J1W0)
- Deinococcus radiodurans (strain ATCC 13939 / DSM 20539 / JCM 16871 / CCUG 27074 / LMG 4051 / NBRC 15346 / NCIMB 9279 / VKM B-1422 / R1): glyA (Q9RYB2)
- Desulfatibacillum aliphaticivorans: glyA (B8FJ72)
- Desulfitobacterium hafniense (strain DSM 10664 / DCB-2): glyA (B8FZ69)
- Desulfitobacterium hafniense (strain Y51): glyA (Q24MM6)
- Desulforamulus reducens (strain ATCC BAA-1160 / DSM 100696 / MI-1) (Desulfotomaculum reducens): glyA (A4J9B1)
- Desulforapulum autotrophicum (strain ATCC 43914 / DSM 3382 / VKM B-1955 / HRM2) (Desulfobacterium autotrophicum): glyA (C0QKX3)
- Desulforudis audaxviator (strain MP104C): glyA (B1I6M4)
- Desulfosudis oleivorans (strain DSM 6200 / JCM 39069 / Hxd3) (Desulfococcus oleovorans): glyA (A8ZTV3)
- Desulfotalea psychrophila (strain LSv54 / DSM 12343): glyA (Q6AM21)
- Desulfovibrio desulfuricans (strain ATCC 27774 / DSM 6949 / MB): glyA (B8J189)
- Dichelobacter nodosus (strain VCS1703A): glyA (A5EVR7)
- Dictyoglomus thermophilum (strain ATCC 35947 / DSM 3960 / H-6-12): glyA (B5YDB7)
- Dictyoglomus turgidum (strain DSM 6724 / Z-1310): glyA (B8E008)
- Dictyostelium discoideum (Social amoeba): shmt1 (Q54Z26), shmt2 (Q54EW1)
- Edwardsiella ictaluri (strain 93-146): glyA (C5BEV2)
- Ehrlichia canis (strain Jake): glyA (Q3YRD1)
- Ehrlichia chaffeensis (strain ATCC CRL-10679 / Arkansas): glyA (Q2GHF1)
- Ehrlichia ruminantium (strain Gardel): glyA (Q5FG30)
- Ehrlichia ruminantium (strain Welgevonden): glyA (Q5HAJ7)
- Ehrlichia sennetsu (strain ATCC VR-367 / Miyayama) (Neorickettsia sennetsu): glyA (Q2GEI3)
- Elusimicrobium minutum (strain Pei191): glyA (B2KER5)
- Encephalitozoon cuniculi (strain GB-M1) (Microsporidian parasite): SHMT-1 (O62585)
- Endomicrobium trichonymphae: glyA (B1GYQ9)
- Enterobacter sp. (strain 638): glyA (A4WDC0)
- Enterococcus faecalis (strain ATCC 700802 / V583): glyA (Q831F9)
- Eremothecium gossypii (strain ATCC 10895 / CBS 109.51 / FGSC 9923 / NRRL Y-1056) (Yeast) (Ashbya gossypii): SHM2 (Q75BQ6), SHM1 (Q758F0)
- Erwinia tasmaniensis (strain DSM 17950 / CFBP 7177 / CIP 109463 / NCPPB 4357 / Et1/99): glyA (B2VI25)
- Erythrobacter litoralis (strain HTCC2594): glyA (Q2NAR9)
- Escherichia coli (strain 55989 / EAEC): glyA (B7LDE3)
- Escherichia coli (strain ATCC 8739 / DSM 1576 / NBRC 3972 / NCIMB 8545 / WDCM 00012 / Crooks): glyA (B1IVS6)
- Escherichia coli (strain K12 / DH10B): glyA (B1XB26)
- Escherichia coli (strain K12 / MC4100 / BW2952): glyA (C4ZXC6)
- Escherichia coli (strain K12): glyA (P0A825)
- Escherichia coli (strain SE11): glyA (B6I5C4)
- Escherichia coli (strain SMS-3-5 / SECEC): glyA (B1LNK7)
- Escherichia coli (strain UTI89 / UPEC): glyA (Q1R8I4)
- Escherichia coli O127:H6 (strain E2348/69 / EPEC): glyA (B7UGZ1)
- Escherichia coli O139:H28 (strain E24377A / ETEC): glyA (A7ZPZ4)
- Escherichia coli O157:H7: glyA (Q8XA55)
- Escherichia coli O157:H7 (strain EC4115 / EHEC): glyA (B5Z123)
- Escherichia coli O17:K52:H18 (strain UMN026 / ExPEC): glyA (B7N6D8)
- Escherichia coli O1:K1 / APEC: glyA (A1AE82)
- Escherichia coli O45:K1 (strain S88 / ExPEC): glyA (B7MIN5)
- Escherichia coli O6:H1 (strain CFT073 / ATCC 700928 / UPEC): glyA (P0A826)
- Escherichia coli O6:K15:H31 (strain 536 / UPEC): glyA (Q0TET8)
- Escherichia coli O7:K1 (strain IAI39 / ExPEC): glyA (B7NRK2)
- Escherichia coli O8 (strain IAI1): glyA (B7M8A7)
- Escherichia coli O81 (strain ED1a): glyA (B7MYI0)
- Escherichia coli O9:H4 (strain HS): glyA (A8A359)
- Exiguobacterium artemiae (strain DSM 17290 / CCUG 55495 / CIP 109462 / JCM 13490 / 255-15) (Exiguobacterium sibiricum): glyA (B1YEH3)
- Fervidobacterium nodosum (strain ATCC 35602 / DSM 5306 / Rt17-B1): glyA (A7HJ69)
- Finegoldia magna (strain ATCC 29328 / DSM 20472 / WAL 2508) (Peptostreptococcus magnus): glyA (B0S1N3)
- Flaveria pringlei: P49357, P49358
- Flavobacterium johnsoniae (strain ATCC 17061 / DSM 2064 / JCM 8514 / BCRC 14874 / CCUG 350202 / NBRC 14942 / NCIMB 11054 / UW101) (Cytophaga johnsonae): glyA (A5FEF4)
- Flavobacterium psychrophilum (strain ATCC 49511 / DSM 21280 / CIP 103535 / JIP02/86): glyA (A6GXG2)
- Francisella philomiragia subsp. philomiragia (strain ATCC 25017 / CCUG 19701 / FSC 153 / O#319-036): glyA (B0TYH3)
- Francisella tularensis subsp. holarctica (strain FTNF002-00 / FTA): glyA (A7NB66)
- Francisella tularensis subsp. holarctica (strain LVS): glyA (Q2A498)
- Francisella tularensis subsp. holarctica (strain OSU18): glyA (Q0BMN1)
- Francisella tularensis subsp. mediasiatica (strain FSC147): glyA (B2SGE5)
- Francisella tularensis subsp. novicida (strain ATCC 15482 / CCUG 33449 / U112): glyA (A0Q7C5)
- Francisella tularensis subsp. tularensis (strain FSC 198): glyA (Q14GZ5)
- Francisella tularensis subsp. tularensis (strain SCHU S4 / Schu 4): glyA (Q5NFJ3)
- Francisella tularensis subsp. tularensis (strain WY96-3418): glyA (A4IXD7)
- Geobacillus kaustophilus (strain HTA426): glyA (Q5KUI2)
- Geobacillus thermodenitrificans (strain NG80-2): glyA (A4ITJ9)
- Geobacter metallireducens (strain ATCC 53774 / DSM 7210 / GS-15): glyA (Q39V87)
- Geobacter sp. (strain M21): glyA (C6E348)
- Geobacter sulfurreducens (strain ATCC 51573 / DSM 12127 / PCA): glyA (Q74CR5)
- Geotalea daltonii (strain DSM 22248 / JCM 15807 / FRC-32) (Geobacter daltonii): glyA (B9M0W5)
- Geotalea uraniireducens (strain Rf4) (Geobacter uraniireducens): glyA (A5GF66)
- Gillisella ampelina (strain ATCC BAA-846 / DSM 112012 / S4) (Agrobacterium vitis): glyA (B9JV74)
- Glaesserella parasuis serovar 5 (strain SH0165) (Haemophilus parasuis): glyA (B8F407)
- Gloeobacter violaceus (strain ATCC 29082 / PCC 7421): glyA (Q7ND67)
- Gloeothece citriformis (strain PCC 7424) (Cyanothece sp. (strain PCC 7424)): glyA (B7KD38)
- Gluconobacter oxydans (strain 621H) (Gluconobacter suboxydans): glyA (Q5FNK4)
- Granulibacter bethesdensis (strain ATCC BAA-1260 / CGDNIH1): glyA (Q0BTE6)
- Haemophilus influenzae (strain 86-028NP): glyA (Q4QM19)
- Haemophilus influenzae (strain ATCC 51907 / DSM 11121 / KW20 / Rd): glyA (P43844)
- Haemophilus influenzae (strain PittEE): glyA (A5UDI4)
- Haemophilus influenzae (strain PittGG): glyA (A5UI33)
- Hahella chejuensis (strain KCTC 2396): glyA1 (Q2SFI7), glyA2 (Q2S9R4)
- Halalkalibacterium halodurans (strain ATCC BAA-125 / DSM 18197 / FERM 7344 / JCM 9153 / C-125) (Bacillus halodurans): glyA (Q9K6G4)
- Haloarcula marismortui (strain ATCC 43049 / DSM 3752 / JCM 8966 / VKM B-1809) (Halobacterium marismortui): glyA (Q5V3D7)
- Halobacterium salinarum (strain ATCC 29341 / DSM 671 / R1): glyA (B0R5J9)
- Halobacterium salinarum (strain ATCC 700922 / JCM 11081 / NRC-1) (Halobacterium halobium): glyA (Q9HPY5)
- Haloquadratum walsbyi (strain DSM 16790 / HBSQ001): glyA (Q18GK0)
- Halorhodospira halophila (strain DSM 244 / SL1) (Ectothiorhodospira halophila (strain DSM 244 / SL1)): glyA (A1WVG6)
- Halorubrum lacusprofundi (strain ATCC 49239 / DSM 5036 / JCM 8891 / ACAM 34): glyA (B9LQJ1)
- Halothermothrix orenii (strain H 168 / OCM 544 / DSM 9562): glyA (B8CYJ3)
- Helicobacter acinonychis (strain Sheeba): glyA (Q17YS0)
- Helicobacter hepaticus (strain ATCC 51449 / 3B1): glyA (Q7VFL1)
- Helicobacter pylori (strain ATCC 700392 / 26695) (Campylobacter pylori): glyA (P56089)
- Helicobacter pylori (strain DSM 105292 / G27): glyA (B5Z9V7)
- Helicobacter pylori (strain HPAG1): glyA (Q1CUX5)
- Helicobacter pylori (strain J99 / ATCC 700824) (Campylobacter pylori J99): glyA (Q9ZMP7)
- Helicobacter pylori (strain P12): glyA (B6JPT2)
- Helicobacter pylori (strain Shi470): glyA (B2US14)
- Heliobacterium modesticaldum (strain ATCC 51547 / Ice1): glyA (B0TI64)
- Herminiimonas arsenicoxydans: glyA (A4G7M4)
- Herpetosiphon aurantiacus (strain ATCC 23779 / DSM 785 / 114-95): glyA (A9AYB7)
- Histophilus somni (strain 129Pt) (Haemophilus somnus): glyA (Q0I555)
- Histophilus somni (strain 2336) (Haemophilus somnus): glyA (B0UWS8)
- Homo sapiens (Human): SHMT1 (P34896), SHMT2 (P34897)
- Hydrogenobacter thermophilus (strain DSM 6534 / IAM 12695 / TK-6): glyA (D3DKC4)
- Hydrogenobaculum sp. (strain Y04AAS1): glyA (B4U7S5)
- Hydrogenovibrio crunogenus (strain DSM 25203 / XCL-2) (Thiomicrospira crunogena): glyA (Q31FS6)
- Hyphomicrobium methylovorum: glyA (P34895)
- Hyphomonas neptunium (strain ATCC 15444): glyA (Q0C0I5)
- Idiomarina loihiensis (strain ATCC BAA-735 / DSM 15497 / L2-TR): glyA (Q5QXT4)
- Jannaschia sp. (strain CCS1): glyA (Q28N04)
- Janthinobacterium sp. (strain Marseille) (Minibacterium massiliensis): glyA (A6T0T6)
- Kineococcus radiotolerans (strain ATCC BAA-149 / DSM 14245 / SRS30216): glyA (A6WF55)
- Klebsiella pneumoniae subsp. pneumoniae (strain ATCC 700721 / MGH 78578): glyA (A6TCG5)
- Klebsiella variicola (strain 342) (Klebsiella pneumoniae): glyA (B5XNI6)
- Kluyveromyces lactis (strain ATCC 8585 / CBS 2359 / DSM 70799 / NBRC 1267 / NRRL Y-1140 / WM37) (Yeast) (Candida sphaerica): SHM1 (Q6CLQ5)
- Kocuria rhizophila (strain ATCC 9341 / DSM 348 / NBRC 103217 / DC2201): glyA (B2GM31)
- Koribacter versatilis (strain Ellin345): glyA (Q1IS84)
- Kosmotoga olearia (strain ATCC BAA-1733 / DSM 21960 / TBF 19.5.1): glyA (C5CEA8)
- Lachnoclostridium phytofermentans (strain ATCC 700394 / DSM 18823 / ISDg) (Clostridium phytofermentans): glyA (A9KSH6)
- Lacticaseibacillus casei (strain BL23) (Lactobacillus casei): glyA (B3WDL0)
- Lacticaseibacillus paracasei (strain ATCC 334 / BCRC 17002 / CCUG 31169 / CIP 107868 / KCTC 3260 / NRRL B-441) (Lactobacillus paracasei): glyA (Q03A26)
- Lactiplantibacillus plantarum (strain ATCC BAA-793 / NCIMB 8826 / WCFS1) (Lactobacillus plantarum): glyA (Q88UT5)
- Lactobacillus acidophilus (strain ATCC 700396 / NCK56 / N2 / NCFM): glyA (Q5FMC0)
- Lactobacillus gasseri (strain ATCC 33323 / DSM 20243 / BCRC 14619 / CIP 102991 / JCM 1131 / KCTC 3163 / NCIMB 11718 / NCTC 13722 / AM63): glyA (Q046F8)
- Lactobacillus johnsonii (strain CNCM I-12250 / La1 / NCC 533): glyA (Q74LC1)
- Lactococcus lactis subsp. cremoris (strain MG1363): glyA (A2RIS0)
- Lactococcus lactis subsp. cremoris (strain SK11): glyA (Q031D7)
- Lactococcus lactis subsp. lactis (strain IL1403) (Streptococcus lactis): glyA (Q9CHW7)
- Latilactobacillus sakei subsp. sakei (strain 23K) (Lactobacillus sakei subsp. sakei): glyA (Q38WJ7)
- Lawsonia intracellularis (strain PHE/MN1-00): glyA (Q1MS11)
- Legionella pneumophila (strain Corby): glyA (A5IGI2)
- Legionella pneumophila (strain Lens): glyA (Q5WYH4)
- Legionella pneumophila (strain Paris): glyA (Q5X722)
- Legionella pneumophila subsp. pneumophila (strain Philadelphia 1 / ATCC 33152 / DSM 7513): glyA (Q5ZXK6)
- Leifsonia xyli subsp. xyli (strain CTCB07): glyA (Q6ADF0)
- Leptospira biflexa serovar Patoc (strain Patoc 1 / ATCC 23582 / Paris): glyA (B0SMI6)
- Leptospira biflexa serovar Patoc (strain Patoc 1 / Ames): glyA (B0SEF8)
- Leptospira borgpetersenii serovar Hardjo-bovis (strain JB197): glyA (Q04R46)
- Leptospira borgpetersenii serovar Hardjo-bovis (strain L550): glyA (Q04ZF5)
